PCM1 (SGD:S000000784)
GO-CAM causal activity model. Organism: Saccharomyces cerevisiae S288C.

Annotated activities:
- PCM1 acts in chitin biosynthetic process [mutant phenotype: PMID 8174553]
- PCM1 has phosphoacetylglucosamine mutase activity [mutant phenotype: PMID 8174553]
Other statements:
- PCM1 (located in cytoplasm) [high throughput direct assay: PMID 14562095]
- PCM1 (located in nucleus) [high throughput direct assay: PMID 14562095]